Caption: Regulation of hypoxia-inducible factor 1-α by oxygen levels and von Hippel Lindau protein. Hydroxylation by oxygen-dependent prolyl hydroxylase domain enzymes triggers recognition by the E3 ubiquitin ligase von Hippel Lindau, ensuring proteasomal degradation. In the non-von Hippel Lindau protein dependent pathway, induction of Factor Inhibiting hypoxia-inducible factor (HIF) leads to hydroxylation of an asparagine residue preventing HIF1-α from localizing with the co-activators p300 and CBP, hence disabling transcriptional activation[]. The HIF pathway functions to conduct and orchestrate the cellular response to low oxygen availability[,]. HRE: Hypoxia response element; ARNT: Aryl hydrocarbon receptor nuclear translocator; PHD: Prolyl hydroxylase domain enzymes; VHL: Von Hippel Lindau; HIF1-α: Hypoxia-inducible factor 1-α; FIH: Factor inhibiting hypoxia-inducible factor.
Paper: Hypoxia and its impact on the tumour microenvironment of gastroesophageal cancers. Ross King, et al. World J Gastrointest Oncol. 2021 May 15;13(5):312-331. PMC8131902, F3
Pathway figure: Hypoxia and its impact on the tumour microenvironment of gastroesophageal cancers
